Reaction: 7,7',9,9'-tetra-cis-lycopene (MNXM1094326) + 2 a quinol (MNXM56807) = 9,9'-di-cis-zeta-carotene (MNXM2796) + 2 a quinone (MNXM740099)
Mass and charge balanced.

The same reaction in each source database:
- Rhea: 9,9'-di-cis-zeta-carotene + 2 a quinone = 7,7',9,9'-tetra-cis-lycopene + 2 a quinol

Names: 9,9'-di-cis-zeta-carotene desaturase
EC numbers: 1.3.5.6 (9,9'-di-cis-zeta-carotene desaturase)
Source identifiers: Rhea 30955
MetaNetX MNXR166684
